Protein complexes predicted from mass spectrometry experiments, hu.MAP 3.0, confidence level 1 of 6 (1 is the highest)
Organism: Homo sapiens

Complex 00040.1: ODF1, SPATA20
Complex 00041.1: INSRR, DEFB116
Complex 00042.1: ZNF284, ZNF221
Complex 00043.1: ZSCAN1, ZSCAN18, ZNF215
Complex 00044.1: TMPRSS11A, TMEM70, ACSS1
Complex 00045.1: FIBP, TMEM94, CABLES1, CABLES2
Complex 00046.1: TFCP2, TFCP2L1
Complex 00047.1: ATN1, WDR5, DR1, NCOA6, CXXC1, RERE
Complex 00048.1: SAMD13, L3MBTL3
Complex 00049.1: LZTS3, DYRK1B
Complex 00050.1: SLU7, GCFC2, C1orf52, CCDC12, PPWD1, YJU2, DHX35, ISY1
Complex 00051.1: DPYSL4, DPYS, CRMP1, DPYSL3, DPYSL2, DPYSL5
Complex 00052.1: GARRE1, PLEKHG1
Complex 00053.1: STX16, STX7, YKT6, VAMP4, NSF, PTTG1IP, VAMP2, SNAP47, NAPG, NAPB, VPS45
Complex 00054.1: KIR2DL1, KIR2DL2, FAM114A1
Complex 00055.1: FCHSD2, SNX33
Complex 00056.1: ANKRD13D, MRGPRX4
Complex 00057.1: STUM, SLC44A2
Complex 00058.1: VSNL1, FAM174A, TBC1D23, CPQ
Complex 00059.1: ARHGEF11, MFSD11, RHOC, RAP1GDS1, RHOA, XPNPEP1
Complex 00060.1: ATP5PD, MT-ATP6, MT-ATP8, ATP5PF, ATP5PB, ATP5F1D, ZFYVE27, SLC43A3, ATP5IF1
Complex 00061.1: CDR2, C4orf46
Complex 00062.1: ABCC2, CACNG2
Complex 00063.1: ZMYM6, BAG3, CRYAA, SACK1D
Complex 00064.1: SKAP2, FYB2
Complex 00065.1: SEC24D, SEC23A, SEC23B, SEC23IP
Complex 00066.1: ACKR2, TTC39A
Complex 00067.1: KIF4A, DGKA, GRB7, RINL, USP48, EEF1AKMT3, EYA3, ZC3H7B, RPUSD1, WNK2
Complex 00068.1: VWA8, KERA, BLMH, STK11IP, NUDT12
Complex 00069.1: RFT1, SLC38A1
Complex 00070.1: PLXNB1, ISG20
Complex 00071.1: LACTB, DGLUCY, NIPSNAP3B, NIPSNAP3A
Complex 00072.1: USF1, USF2
Complex 00073.1: GDF9, ZNF691
Complex 00074.1: F2, INHBE
Complex 00075.1: XAGE3, ZNF462, EHMT2, ADNP, ZNF644, EHMT1, Q9UEU5
Complex 00076.1: ZMYM6, CCAR1
Complex 00077.1: STAT6, NCOA1
Complex 00078.1: BLOC1S1, TEX35, BORCS5, BORCS8
Complex 00079.1: NFIC, BIRC2
